S-hydroxymethylglutathione
Mus musculus, Comparative Toxicogenomics Database, MeSH C029469

Effects on cell and tissue processes:
- [Tretinoin affects glutathione metabolic process] which results in decreased abundance of S-hydroxymethylglutathione, in Fetus, Palate (PMID 37278767)
